Hydrogen sulfide biosynthesis in Bacillus cereus (strain B4264)

Class: Sulfur metabolism

Sub-pathway: sulfite from sulfate
Member: Adenosine 5'-phosphosulfate reductase, gene cysH (BCB4264_A1476), UniProt B7HHH6, EC 1.8.4.10
  [thioredoxin]-disulfide + sulfite + AMP + 2 H(+) = adenosine 5'-phosphosulfate + [thioredoxin]-dithiol [RHEA:21976]
  Cofactors: [4Fe-4S] cluster
  Location: Cytoplasm
  Evidence for the pathway: by sequence model
Step 1 of 3: Sulfate adenylyltransferase, gene sat (BCB4264_A1477), UniProt B7HHH7, EC 2.7.7.4
  sulfate + ATP + H(+) = adenosine 5'-phosphosulfate + diphosphate [RHEA:18133]
  Evidence for the pathway: by sequence model
